Organism: Bos taurus
Type: enzyme
General function: Involved in metalloendopeptidase activity
Specific function: Sperm surface membrane protein that may be involved in sperm-egg plasma membrane adhesion and fusion during fertilization. Could have a direct role in sperm-zona binding or migration of sperm from the uterus into the oviduct. Interactions with egg membrane could be mediated via binding between its disintegrin-like domain to one or more integrins receptors on the egg. This is a non catalytic metalloprotease-like protein (By similarity).

## Associated metabolites
Zinc

Protein: Disintegrin and metalloproteinase domain-containing protein 2 (gene ADAM2, UniProt O77780, BMDBP01043)